Reaction: 3-oxoadipyl-CoA (MNXM1105939) + H2 (MNXM1108018) = (3S)-3-Hydroxyadipyl-CoA (MNXM1363953)
Not balanced or not checked.
Compounds:
- 3-oxoadipyl-CoA (MNXM1105939; chebi:57348), C27H37N7O20P3S, charge -5, SMILES CC(C)(COP(=O)([O-])OP(=O)([O-])OC[C@H]1O[C@@H](N2C=NC3=C2N=CN=C3N)[C@H](O)[C@@H]1OP(=O)([O-])[O-])[C@@H](O)C(=O)NCCC(=O)NCCSC(=O)CC(=O)CCC(=O)[O-]
- H2 (MNXM1108018; chebi:18276), H2, charge 0, SMILES [H][H]
- (3S)-3-Hydroxyadipyl-CoA (MNXM1363953; biggM:3hadpcoa)

The same reaction in each source database:
- BiGG: Hydrogen + 3-Oxoadipyl-CoA = (3S)-3-Hydroxyadipyl-CoA

Names: 3-hydroxyadipyl-CoA dehydrogenase

Source identifiers: BiGG HADPCOADH
MetaNetX MNXR195446
